IclR family transcriptional regulator, regulator of plant utilization
KEGG ortholog K21602
Symbol: plaR

[Functional classification]
  KEGG Orthology (KO) > Brite Hierarchies > Protein families: genetic information processing > Transcription factors
  Transcription factors > Prokaryotic type > Helix-turn-helix > IclR family

[Genes in model organisms]
  Escherichia coli K-12 MG1655: plaR

[Cross-references]
  COG: COG1414

[References]
  Ibanez E et al. Regulation of expression of the yiaKLMNOPQRS operon for carbohydrate utilization in Escherichia coli: involvement of the main transcriptional factors. J Bacteriol 182:4617-24 (2000) PMID:10913096
